MNXR105562: Amino Acid-Polyamine-Organocation (APC)

Reaction: L-tryptophan (MNXM741553) [side 1] + L-tyrosine (MNXM76) [side 2] = L-tryptophan (MNXM741553) [side 2] + L-tyrosine (MNXM76) [side 1]
Mass and charge balanced. Transport between compartments.
Compounds:
- L-tryptophan (MNXM741553; chebi:57912), C11H12N2O2, charge 0, SMILES [NH3+][C@@H](CC1=CNC2=C1C=CC=C2)C(=O)[O-]
- L-tyrosine (MNXM76; chebi:58315), C9H11NO3, charge 0, SMILES [NH3+][C@@H](CC1=CC=C(O)C=C1)C(=O)[O-]
EC numbers: 2.A.3.8.1

The same reaction in each source database:
- BiGG r1609 (Amino Acid-Polyamine-Organocation (APC)): L-Tryptophan [cytosol] + L-Tyrosine [extracellular] = L-Tyrosine [cytosol] + L-Tryptophan [extracellular]
- VMH r1609: L-tyrosine [cytosol] + L-tryptophan [extracellular] => L-tryptophan [cytosol] + L-tyrosine [extracellular]
